MNXR133472: alcohol dehydrogenase (NADP(+))

Reaction: 2-Deoxy-D-glucose + NADPH = 2-Deoxy-D-sorbitol + NADP(+)
Not balanced or not checked.
EC numbers: 1.1.1.2 (alcohol dehydrogenase (NADP(+))); 1.1.1.21 (aldose reductase)

The same reaction in each source database:
- SABIO-RK 7784: H+ + NADPH + 2-Deoxy-D-glucose = NADP+ + 2-Deoxy-D-sorbitol
